# Regulation of autophagy-vesicle nucleation/elongation/maturation, ATXN3
KEGG network element N01717, Homo sapiens
Type: Reference

[Definition]
ATXN3 -> BECN1

[Steps]
1) ATXN3 activates BECN1.

[Genes]
* ATXN3; ataxin 3 (GeneID 4287)
* BECN1; beclin 1 (GeneID 8678)

[Network maps]
* Autophagy (nt06532)

[References]
* Ashkenazi A et al. Polyglutamine tracts regulate autophagy. Autophagy 13:1613-1614 (2017) doi:10.1080/15548627.2017.1336278
* Ashkenazi A et al. Polyglutamine tracts regulate beclin 1-dependent autophagy. Nature 545:108-111 (2017) doi:10.1038/nature22078
